Reactions of EC class 1.5.7 outside named pathways (BKMS-react)

1. reduced coenzyme F420 + 2 oxidized ferredoxin = oxidized coenzyme F420 + 2 reduced ferredoxin + 2 H+
   enzyme: coenzyme F420 oxidoreductase (ferredoxin) (EC 1.5.7.2)
   note: natural substrates, generic, protein
   ids: MetaCyc RXN-15038; BRENDA BR50823
2. 5,10-methylenetetrahydrofolate + FADH2 = 5-methyltetrahydrofolate + FAD
   enzyme: methylenetetrahydrofolate reductase (ferredoxin) (EC 1.5.7.1)
   note: natural substrates
   ids: BRENDA BS370225
3. methanophenazine + reduced ferredoxin + 2 H+ = reduced methanophenazine + oxidized ferredoxin
   enzyme: coenzyme F420 oxidoreductase (ferredoxin) (EC 1.5.7.2)
   note: natural substrates
   ids: BRENDA BS440322